progesterone + NADPH + H(+) = 3beta-hydroxypregn-4-ene-20-one + NADP(+)
Rhea reaction RHEA:46216

Left side:
- progesterone: CHEBI:17026; formula C21H30O2, charge 0; SMILES CC(=O)[C@H]1CC[C@H]2[C@@H]3CCC4=CC(=O)CC[C@]4(C)[C@H]3CC[C@]12C
- NADPH [NADPH(4−)]: CHEBI:57783; formula C21H26N7O17P3, charge -4; SMILES NC(=O)C1=CN([C@@H]2O[C@H](COP(=O)([O-])OP(=O)([O-])OC[C@H]3O[C@@H](n4cnc5c(N)ncnc54)[C@H](OP(=O)([O-])[O-])[C@@H]3O)[C@@H](O)[C@H]2O)C=CC1
- H(+) [hydron]: CHEBI:15378; formula H, charge 1; SMILES [H+]
Right side:
- 3beta-hydroxypregn-4-ene-20-one [4-pregnen-3β-ol-20-one]: CHEBI:85899; formula C21H32O2, charge 0; SMILES CC(=O)[C@H]1CC[C@H]2[C@@H]3CCC4=C[C@@H](O)CC[C@]4(C)[C@H]3CC[C@]12C
- NADP(+) [NADP(3−)]: CHEBI:58349; formula C21H25N7O17P3, charge -3; SMILES NC(=O)c1ccc[n+]([C@@H]2O[C@H](COP(=O)([O-])OP(=O)([O-])OC[C@H]3O[C@@H](n4cnc5c(N)ncnc54)[C@H](OP(=O)([O-])[O-])[C@@H]3O)[C@@H](O)[C@H]2O)c1
Reaction SMILES (left to right): [H][C@@]12CCC3=CC(=O)CC[C@]3(C)[C@@]1([H])CC[C@]1(C)[C@@H](C(C)=O)CC[C@@]21[H].NC(=O)C1=CN([C@@H]2O[C@H](COP(=O)([O-])OP(=O)([O-])OC[C@H]3O[C@@H](N4C=NC5=C4N=CN=C5N)[C@H](OP(=O)([O-])[O-])[C@@H]3O)[C@@H](O)[C@H]2O)C=CC1.[H+]>>[H][C@@]12CCC3=C[C@@H](O)CC[C@]3(C)[C@@]1([H])CC[C@]1(C)[C@@H](C(C)=O)CC[C@@]21[H].NC(=O)C1=CC=C[N+]([C@@H]2O[C@H](COP(=O)([O-])OP(=O)([O-])OC[C@H]3O[C@@H](N4C=NC5=C4N=CN=C5N)[C@H](OP(=O)([O-])[O-])[C@@H]3O)[C@@H](O)[C@H]2O)=C1
Status: approved, chemically balanced.
Gene Ontology function: GO:0000253 3-beta-hydroxysteroid 3-dehydrogenase (NADP+) activity
Specific form of: a 3beta-hydroxysteroid + NADP(+) = a 3-oxosteroid + NADPH + H(+) (RHEA:34787)

Enzymes curated in Swiss-Prot (1 proteins, 1 organisms):
- Homo sapiens (Human): HSD17B7, 3-keto-steroid reductase/17-beta-hydroxysteroid dehydrogenase 7 (P56937; physiological direction left-to-right; experimental; PMID:12574203, PMID:12732193)

Literature: PMID:12574203, PMID:12732193, PMID:31887335
